Oxct2a, 3-oxoacid CoA transferase 2A (Rattus norvegicus)
========================================================

Lipid-related gene in the LIPID MAPS Proteome Database (LMP013537). Gene ID 366463. UniProt Q5XIJ9.

Map Location: 5q36
EC Number: 2.8.3.5
Catalytic Activity: Succinyl-CoA + a 3-oxo acid = succinate + a 3- oxoacyl-CoA
Function: Key enzyme for ketone body catabolism. Transfers the CoA moiety from succinate to acetoacetate. Formation of the enzyme-CoA intermediate proceeds via an unstable anhydride species formed between the carboxylate groups of the enzyme and substrate (By similarity). Probably play and important roles in the energy metabolism of spermatozoa (By similarity)
Pathway: Ketone metabolism; succinyl-CoA degradation; acetoacetyl- CoA from succinyl-CoA: step 1/1.
Similarity: Belongs to the 3-oxoacid CoA-transferase family
Subcellular Location: Mitochondrion .
Subunit: Homodimer
Tissue Specificity: Expressed in flagella of epididymal sperm
KEGG pathways: Butanoate metabolism; Synthesis and degradation of ketone bodies; Valine, leucine and isoleucine degradation
GO function: 3-oxoacid CoA-transferase activity (IEA)
GO process: ketone body catabolic process (IEA)
GO component: mitochondrion (IEA)
Domains: 3-oxoacid CoA-transferase, subunit A; 3-oxoacid CoA-transferase, subunit B; 3-oxoacid_CoA-transferase; Coenzyme A transferase active site; Coenzyme A transferase binding site; Coenzyme A transferase family I